SynGO synapse annotation of Rab11fip5
Organism: Mus musculus
Type: Gene Ontology causal activity model
Rationale: "Staining for the AMPAR subunit GluA1 and the postsynaptic protein PSD-95 confirmed that Rab11Fip5 KO cultures had normal density of GluA1 synaptic puncta as well as normal GluA1 puncta size, a measure of synaptic size (Fig. 9A). Together, these observations suggest that basal GluA1 receptor levels are not altered by the KO, which is in agreement with the lack of a phenotype in basal transmission (Fig. 8). The fraction of internalized GluA1 receptors 15 min following NMDA application (Fig. 9B) (Bhattacharyya et al., 2009) was increased by almost twofold in ΔCre-infected Rab11Fip5 cKO cultures but remained unchanged over baseline internalized GluA1 receptors in Cre-infected cultures (Fig. 9C; p < 0.01, ΔCre, 1.8 ± 0.12, n = 6; Cre, 1.07 ± 0.11, n = 6). To determine whether this defect arises from lack of proper internalization as opposed to the inability to retain internalized receptors in endosomal compartments, a shorter chase time was analyzed. After 5 min, internalization of GluA1 receptors was not significantly altered in the absence of Rab11Fip5 (Fig. 9D; p = 0.46, ΔCre, 1.73 ± 0.20, n = 6; Cre, 1.52 ± 0.20, n = 6). Thus, consistent with its requisite role in NMDAR-dependent LTD, Rab11Fip5 is required for the net increase in internalized surface AMPARs following NMDA application in cultured neurons, and it acts primarily by preventing recycling back to the plasma membrane of internalized receptors." Authors conclude: "The most notable result in our present study is that Rab11Fip5 is required for LTD (Fig. 7) and the net internalization of AMPARs during chemically induced LTD (Fig. 9C,D). This is a first demonstration that a Rab11Fip acts as a critical regulator of activity-induced trafficking in the postsynaptic compartment during LTD.". Experimental description: M&M: "Hippocampal neuronal culture. Cultures were produced from WT and Rab11Fip5 cKO mice as described previously (Maximov et al., 2007)." shRNA; "The Rab11Fip5 KD (KD51 5'-GTATGATCTCGAATCTGCCTC-3') was cloned in a third-generation lentiviral backbone" Nucleotide BLAST confirmed this was XM_006506366 (Rab11fip5)

Annotated activities:
1. activity of Rab11fip5 [RNAi, cell-based assay, confocal microscopy, electrophysiology assay, knockout: PMID 25972173]
   part of: postsynaptic neurotransmitter receptor internalization [PMID 25972173]

Gene products: Rab11fip5